Relations of Homo sapiens DLST in PathBank, through Pathway Commons
Pathway Commons derived these pairs by rule from the database's reactions. Any PMIDs belong to those reactions, and may not test the pair.

DLST catalyses a step that follows the step catalysed by ALAS1 [PMID 1542694, 1939222, 2188967, 2263504, 8076640, 9727038 and 5 more]; CRAT [PMID 1542694, 3759988, 11257506]; GCAT [PMID 1542694, 2263504, 10712613]; GLYAT [PMID 657530, 931988, 1542694, 2188967, 3705620, 3707752 and 10 more]; GPAM; GPT; GPT2; HIBCH [PMID 2188967, 8076640, 8824301, 9727038, 11752427, 15946682 and 2 more]; HMGCS2 [PMID 1542694, 2188967, 7893153, 8076640, 9727038, 11479731 and 4 more]; OAT [PMID 1542694, 1737786, 6819292, 9514741, 24495017, 25210035 and 2 more]; PPT1; SLC25A11 [PMID 1542694, 14598172].
DLST catalyses a step that precedes the step catalysed by OXCT1 [PMID 1542694, 8076640, 8751852, 10964512, 11756565, 30929736 and 1 more].